gluconapin + AH2 + O2 = progoitrin + A + H2O
Rhea reaction RHEA:60628

Left side:
- gluconapin [gluconapin(1−)]: CHEBI:5411; formula C11H18NO9S2, charge -1; SMILES C=CCC/C(=N/OS(=O)(=O)[O-])S[C@@H]1O[C@H](CO)[C@@H](O)[C@H](O)[C@H]1O
- AH2 [hydrogen donor]: CHEBI:17499; formula H2R, charge 0; SMILES [H]*[H]
- O2 [dioxygen]: CHEBI:15379; formula O2, charge 0; SMILES O=O
Right side:
- progoitrin [(Z)-progoitrin(1−)]: CHEBI:183096; formula C11H18NO10S2, charge -1; SMILES C=C[C@H](O)C/C(=N/OS(=O)(=O)[O-])S[C@@H]1O[C@H](CO)[C@@H](O)[C@H](O)[C@H]1O
- A [hydrogen acceptor]: CHEBI:13193; formula R, charge 0; SMILES *
- H2O [water]: CHEBI:15377; formula H2O, charge 0; SMILES O
Reaction SMILES (left to right): C=CCC/C(=N/OS(=O)(=O)[O-])S[C@@H]1O[C@H](CO)[C@@H](O)[C@H](O)[C@H]1O.[H]*[H].O=O>>C=C[C@H](O)C/C(=N/OS(=O)(=O)[O-])S[C@@H]1O[C@H](CO)[C@@H](O)[C@H](O)[C@H]1O.*.[H]O[H]
Status: approved, chemically balanced.
Gene Ontology function: GO:0062131 3-butenylglucosinolate 2-hydroxylase activity
Cross-references: MetaCyc RXNQT-4343

Enzymes curated in Swiss-Prot (1 proteins, 1 organisms):
- Arabidopsis thaliana (Mouse-ear cress): GSL-OH, Probable 2-oxoacid dependent dioxygenase (Q9SKK4; physiological direction left-to-right; experimental; PMID:18945935)

Literature: PMID:18945935
